perfluorooctane sulfonic acid (part 18 of 39)
Mus musculus, Comparative Toxicogenomics Database, MeSH C076994

- [perfluorooctane sulfonic acid co-treated with Cellulose] results in increased expression of JAZF1 mRNA (PMID 36331819)
- [perfluorooctane sulfonic acid co-treated with Inulin] results in increased expression of JMJD8 mRNA (PMID 36331819)
- [perfluorooctane sulfonic acid co-treated with Cellulose] results in increased expression of JOSD2 mRNA (PMID 36331819)
- [perfluorooctane sulfonic acid co-treated with Pectins] results in increased expression of JOSD2 mRNA (PMID 36331819)
- [perfluorooctane sulfonic acid co-treated with Inulin] results in increased expression of JPH1 mRNA (PMID 36331819)
- [perfluorooctane sulfonic acid co-treated with Cellulose] results in decreased expression of JTB mRNA (PMID 36331819)
- [perfluorooctane sulfonic acid co-treated with Pectins] results in decreased expression of JTB mRNA (PMID 36331819)
- Cannabidiol inhibits the reaction [perfluorooctane sulfonic acid results in increased expression of JUN mRNA] (PMID 36988283)
- Cannabidiol inhibits the reaction [perfluorooctane sulfonic acid results in increased expression of JUN protein] (PMID 36988283)
- [perfluorooctane sulfonic acid co-treated with Inulin] results in decreased expression of JUN mRNA (PMID 36331819)
- [perfluorooctane sulfonic acid co-treated with Cellulose] results in decreased expression of JUNB mRNA (PMID 36331819)
- [perfluorooctane sulfonic acid co-treated with Cellulose] results in increased expression of JUP mRNA (PMID 36331819)
- [perfluorooctane sulfonic acid co-treated with Cellulose] results in decreased expression of KANK1 mRNA (PMID 36331819)
- [perfluorooctane sulfonic acid co-treated with Pectins] results in decreased expression of KANK1 mRNA (PMID 36331819)
- [perfluorooctane sulfonic acid co-treated with Inulin] results in decreased expression of KANSL1 mRNA (PMID 36331819)
- [perfluorooctane sulfonic acid co-treated with Cellulose] results in decreased expression of KAT2B mRNA (PMID 36331819)
- [perfluorooctane sulfonic acid co-treated with Pectins] results in decreased expression of KAT6A mRNA (PMID 36331819)
- [perfluorooctane sulfonic acid co-treated with Inulin] results in decreased expression of KAT7 mRNA (PMID 36331819)
- [perfluorooctane sulfonic acid co-treated with Inulin] results in decreased expression of KAZALD1 mRNA (PMID 36331819)
- [perfluorooctane sulfonic acid co-treated with Cellulose] results in increased expression of KAZN mRNA (PMID 36331819)
- [perfluorooctane sulfonic acid co-treated with Inulin] results in increased expression of KBTBD12 mRNA (PMID 36331819)
- [perfluorooctane sulfonic acid co-treated with Pectins] results in increased expression of KBTBD12 mRNA (PMID 36331819)
- [perfluorooctane sulfonic acid co-treated with Cellulose] results in decreased expression of KBTBD4 mRNA (PMID 36331819)
- [perfluorooctane sulfonic acid co-treated with Cellulose] results in decreased expression of KCNC3 mRNA (PMID 36331819)
- [perfluorooctane sulfonic acid co-treated with Inulin] results in decreased expression of KCNC3 mRNA (PMID 36331819)
- [perfluorooctane sulfonic acid co-treated with Cellulose] results in increased expression of KCNE3 mRNA (PMID 36331819)
- [perfluorooctane sulfonic acid co-treated with Cellulose] results in increased expression of KCNH7 mRNA (PMID 36331819)
- [perfluorooctane sulfonic acid co-treated with Inulin] results in decreased expression of KCNIP3 mRNA (PMID 36331819)
- [perfluorooctane sulfonic acid co-treated with Inulin] results in decreased expression of KCNK1 mRNA (PMID 36331819)
- [perfluorooctane sulfonic acid co-treated with Cellulose] results in decreased expression of KCNK10 mRNA (PMID 36331819)
- [perfluorooctane sulfonic acid co-treated with Inulin] results in decreased expression of KCNK10 mRNA (PMID 36331819)
- [perfluorooctane sulfonic acid co-treated with Pectins] results in decreased expression of KCNK10 mRNA (PMID 36331819)
- [perfluorooctane sulfonic acid co-treated with Inulin] results in increased expression of KCNK5 mRNA (PMID 36331819)
- [perfluorooctane sulfonic acid co-treated with Inulin] results in decreased expression of KCNMA1 mRNA (PMID 36331819)
- [perfluorooctane sulfonic acid co-treated with Inulin] results in decreased expression of KCNN4 mRNA (PMID 36331819)
- [perfluorooctane sulfonic acid co-treated with Pectins] results in decreased expression of KCNQ1OT1 mRNA (PMID 36331819)
- [perfluorooctane sulfonic acid co-treated with Cellulose] results in decreased expression of KCNT2 mRNA (PMID 36331819)
- [perfluorooctane sulfonic acid co-treated with Pectins] results in decreased expression of KCTD11 mRNA (PMID 36331819)
- [perfluorooctane sulfonic acid co-treated with Inulin] results in decreased expression of KCTD13 mRNA (PMID 36331819)
- [perfluorooctane sulfonic acid co-treated with Cellulose] results in decreased expression of KCTD17 mRNA (PMID 36331819)
- [perfluorooctane sulfonic acid co-treated with Inulin] results in decreased expression of KCTD17 mRNA (PMID 36331819)
- [perfluorooctane sulfonic acid co-treated with Cellulose] results in decreased expression of KCTD21 mRNA (PMID 36331819)
- [perfluorooctane sulfonic acid co-treated with Pectins] results in decreased expression of KCTD21 mRNA (PMID 36331819)
- [perfluorooctane sulfonic acid co-treated with Inulin] results in decreased expression of KDELC1 mRNA (PMID 36331819)
- [perfluorooctane sulfonic acid co-treated with Cellulose] results in increased expression of KDF1 mRNA (PMID 36331819)
- [perfluorooctane sulfonic acid co-treated with Cellulose] results in decreased expression of KDM2A mRNA (PMID 36331819)
- [perfluorooctane sulfonic acid co-treated with Inulin] results in decreased expression of KDM2A mRNA (PMID 36331819)
- [perfluorooctane sulfonic acid co-treated with Cellulose] results in decreased expression of KDM4A mRNA (PMID 36331819)
- [perfluorooctane sulfonic acid co-treated with Inulin] results in decreased expression of KDM4A mRNA (PMID 36331819)
- [perfluorooctane sulfonic acid co-treated with Cellulose] results in decreased expression of KDM4C mRNA (PMID 36331819)
- [perfluorooctane sulfonic acid co-treated with Cellulose] results in decreased expression of KDM5C mRNA (PMID 36331819)
- [perfluorooctane sulfonic acid co-treated with Pectins] results in decreased expression of KDM5C mRNA (PMID 36331819)
- [perfluorooctane sulfonic acid co-treated with Pectins] results in decreased expression of KDM6B mRNA (PMID 36331819)
- [perfluorooctane sulfonic acid co-treated with Cellulose] results in decreased expression of KDM7A mRNA (PMID 36331819)
- [perfluorooctane sulfonic acid co-treated with Pectins] results in decreased expression of KDR mRNA (PMID 36331819)
- [perfluorooctane sulfonic acid co-treated with Cellulose] results in increased expression of KDSR mRNA (PMID 36331819)
- [perfluorooctane sulfonic acid co-treated with Inulin] results in increased expression of KDSR mRNA (PMID 36331819)
- [perfluorooctane sulfonic acid co-treated with Pectins] results in increased expression of KDSR mRNA (PMID 36331819)
- [perfluorooctane sulfonic acid co-treated with Inulin] results in increased expression of KEG1 mRNA (PMID 36331819)
- [perfluorooctane sulfonic acid co-treated with Cellulose] results in decreased expression of KHK mRNA (PMID 36331819)
- [perfluorooctane sulfonic acid co-treated with Pectins] results in decreased expression of KHK mRNA (PMID 36331819)
- [perfluorooctane sulfonic acid co-treated with Cellulose] results in decreased expression of KHNYN mRNA (PMID 36331819)
- [perfluorooctane sulfonic acid co-treated with Pectins] results in decreased expression of KHSRP mRNA (PMID 36331819)
- [perfluorooctane sulfonic acid co-treated with Cellulose] results in decreased expression of KIDINS220 mRNA (PMID 36331819)
- [perfluorooctane sulfonic acid co-treated with Cellulose] results in decreased expression of KIF13B mRNA (PMID 36331819)
- [perfluorooctane sulfonic acid co-treated with Cellulose] results in increased expression of KIF14 mRNA (PMID 36331819)
- [perfluorooctane sulfonic acid co-treated with Cellulose] results in decreased expression of KIF1B mRNA (PMID 36331819)
- [perfluorooctane sulfonic acid co-treated with Cellulose] results in decreased expression of KIF1C mRNA (PMID 36331819)
- [perfluorooctane sulfonic acid co-treated with Cellulose] results in increased expression of KIF20B mRNA (PMID 36331819)
- [perfluorooctane sulfonic acid co-treated with Inulin] results in decreased expression of KIF21B mRNA (PMID 36331819)
- [perfluorooctane sulfonic acid co-treated with Cellulose] results in increased expression of KIF22 mRNA (PMID 36331819)
- [perfluorooctane sulfonic acid co-treated with Inulin] results in decreased expression of KIF22 mRNA (PMID 36331819)
- [perfluorooctane sulfonic acid co-treated with Cellulose] results in increased expression of KIF3A mRNA (PMID 36331819)
- [perfluorooctane sulfonic acid co-treated with Cellulose] results in increased expression of KIF4 mRNA (PMID 36331819)
- [perfluorooctane sulfonic acid co-treated with Inulin] results in decreased expression of KIFC3 mRNA (PMID 36331819)
- [perfluorooctane sulfonic acid co-treated with Inulin] results in decreased expression of KIN mRNA (PMID 36331819)
- Estrogens inhibits the reaction [perfluorooctane sulfonic acid results in decreased expression of KISS1 mRNA] (PMID 26358002)
- perfluorooctane sulfonic acid inhibits the reaction [4,4',4''-(4-propyl-((1)H)-pyrazole-1,3,5-triyl) tris-phenol results in increased expression of KISS1 mRNA] (PMID 29939337)
- perfluorooctane sulfonic acid inhibits the reaction [Estradiol results in increased expression of KISS1 mRNA] (PMID 29939337)
- perfluorooctane sulfonic acid inhibits the reaction [Estradiol results in increased expression of KISS1 protein] (PMID 29939337)
- [perfluorooctane sulfonic acid co-treated with Cellulose] results in decreased expression of KIT mRNA (PMID 36331819)
- [perfluorooctane sulfonic acid co-treated with Cellulose] results in decreased expression of KLB mRNA (PMID 36331819)
- [perfluorooctane sulfonic acid co-treated with Inulin] results in decreased expression of KLB mRNA (PMID 36331819)
- [perfluorooctane sulfonic acid co-treated with Pectins] results in decreased expression of KLB mRNA (PMID 36331819)
- [perfluorooctane sulfonic acid co-treated with Inulin] results in decreased expression of KLC3 mRNA (PMID 36331819)
- [perfluorooctane sulfonic acid co-treated with Cellulose] results in increased expression of KLC4 mRNA (PMID 36331819)
- [perfluorooctane sulfonic acid co-treated with Cellulose] results in decreased expression of KLF10 mRNA (PMID 36331819)
- [perfluorooctane sulfonic acid co-treated with Inulin] results in decreased expression of KLF10 mRNA (PMID 36331819)
- [perfluorooctane sulfonic acid co-treated with Pectins] results in increased expression of KLF16 mRNA (PMID 36331819)
- [perfluorooctane sulfonic acid co-treated with Pectins] results in decreased expression of KLF4 mRNA (PMID 36331819)
- [perfluorooctane sulfonic acid co-treated with Inulin] results in decreased expression of KLF5 mRNA (PMID 36331819)
- [perfluorooctane sulfonic acid co-treated with Cellulose] results in increased expression of KLF6 mRNA (PMID 36331819)
- [perfluorooctane sulfonic acid co-treated with Cellulose] results in decreased expression of KLF9 mRNA (PMID 36331819)
- [perfluorooctane sulfonic acid co-treated with Cellulose] results in decreased expression of KLHDC3 mRNA (PMID 36331819)
- [perfluorooctane sulfonic acid co-treated with Inulin] results in decreased expression of KLHDC3 mRNA (PMID 36331819)
- [perfluorooctane sulfonic acid co-treated with Pectins] results in decreased expression of KLHDC3 mRNA (PMID 36331819)
- [perfluorooctane sulfonic acid co-treated with Cellulose] results in decreased expression of KLHDC7A mRNA (PMID 36331819)
- [perfluorooctane sulfonic acid co-treated with Cellulose] results in decreased expression of KLHDC8A mRNA (PMID 36331819)
- [perfluorooctane sulfonic acid co-treated with Cellulose] results in increased expression of KLHL26 mRNA (PMID 36331819)
- [perfluorooctane sulfonic acid co-treated with Cellulose] results in increased expression of KLHL5 mRNA (PMID 36331819)
- [perfluorooctane sulfonic acid co-treated with Inulin] results in increased expression of KLHL5 mRNA (PMID 36331819)
- [perfluorooctane sulfonic acid co-treated with Pectins] results in increased expression of KLHL5 mRNA (PMID 36331819)
- [perfluorooctane sulfonic acid co-treated with Pectins] results in increased expression of KLHL7 mRNA (PMID 36331819)
- [perfluorooctane sulfonic acid co-treated with Cellulose] results in decreased expression of KLK1B4 mRNA (PMID 36331819)
- [perfluorooctane sulfonic acid co-treated with Cellulose] results in decreased expression of KLKB1 mRNA (PMID 36331819)
- [perfluorooctane sulfonic acid co-treated with Cellulose] results in decreased expression of KMT2A mRNA (PMID 36331819)
- [perfluorooctane sulfonic acid co-treated with Cellulose] results in decreased expression of KMT2B mRNA (PMID 36331819)
- [perfluorooctane sulfonic acid co-treated with Pectins] results in decreased expression of KMT2B mRNA (PMID 36331819)
- [perfluorooctane sulfonic acid co-treated with Inulin] results in decreased expression of KMT2C mRNA (PMID 36331819)
- [perfluorooctane sulfonic acid co-treated with Cellulose] results in decreased expression of KMT2D mRNA (PMID 36331819)
- [perfluorooctane sulfonic acid co-treated with Cellulose] results in increased expression of KMT5A mRNA (PMID 36331819)
- [perfluorooctane sulfonic acid co-treated with Inulin] results in increased expression of KMT5A mRNA (PMID 36331819)
- [perfluorooctane sulfonic acid co-treated with Pectins] results in increased expression of KMT5A mRNA (PMID 36331819)
- [perfluorooctane sulfonic acid co-treated with Cellulose] results in decreased expression of KNG2 mRNA (PMID 36331819)
- [perfluorooctane sulfonic acid co-treated with Inulin] results in decreased expression of KNG2 mRNA (PMID 36331819)
- [perfluorooctane sulfonic acid co-treated with Cellulose] results in decreased expression of KPNA1 mRNA (PMID 36331819)
- [perfluorooctane sulfonic acid co-treated with Inulin] results in decreased expression of KPNA1 mRNA (PMID 36331819)
- [perfluorooctane sulfonic acid co-treated with Pectins] results in decreased expression of KPNA1 mRNA (PMID 36331819)
- [perfluorooctane sulfonic acid co-treated with Cellulose] results in decreased expression of KPNA6 mRNA (PMID 36331819)
- [perfluorooctane sulfonic acid co-treated with Pectins] results in decreased expression of KRIT1 mRNA (PMID 36331819)
- [perfluorooctane sulfonic acid co-treated with Cellulose] results in increased expression of KRT18 mRNA (PMID 36331819)
- [perfluorooctane sulfonic acid co-treated with Pectins] results in increased expression of KRT18 mRNA (PMID 36331819)
- [Dietary Fats co-treated with perfluorooctane sulfonic acid] results in increased expression of KRT23 mRNA (PMID 33483757)
- [perfluorooctane sulfonic acid co-treated with Cellulose] results in increased expression of KRT23 mRNA (PMID 36331819)
- [perfluorooctane sulfonic acid co-treated with Inulin] results in increased expression of KRT23 mRNA (PMID 36331819)
- [perfluorooctane sulfonic acid co-treated with Pectins] results in increased expression of KRT23 mRNA (PMID 36331819)
- [perfluorooctane sulfonic acid co-treated with Inulin] results in decreased expression of KRT7 mRNA (PMID 36331819)
- [perfluorooctane sulfonic acid co-treated with Cellulose] results in increased expression of KRT8 mRNA (PMID 36331819)
- [perfluorooctane sulfonic acid co-treated with Inulin] results in increased expression of KRT8 mRNA (PMID 36331819)
- [perfluorooctane sulfonic acid co-treated with Pectins] results in increased expression of KRT8 mRNA (PMID 36331819)
- [perfluorooctane sulfonic acid co-treated with Cellulose] results in increased expression of KRTCAP2 mRNA (PMID 36331819)
- [perfluorooctane sulfonic acid co-treated with Cellulose] results in increased expression of KTI12 mRNA (PMID 36331819)
- [perfluorooctane sulfonic acid co-treated with Cellulose] results in increased expression of KYAT1 mRNA (PMID 36331819)
- [perfluorooctane sulfonic acid co-treated with Inulin] results in increased expression of KYAT1 mRNA (PMID 36331819)
- [perfluorooctane sulfonic acid co-treated with Cellulose] results in increased expression of KYAT3 mRNA (PMID 36331819)
- [perfluorooctane sulfonic acid co-treated with Inulin] results in increased expression of KYAT3 mRNA (PMID 36331819)
- [perfluorooctane sulfonic acid co-treated with Cellulose] results in decreased expression of KYNU mRNA (PMID 36331819)
- [perfluorooctane sulfonic acid co-treated with Pectins] results in decreased expression of KYNU mRNA (PMID 36331819)
- [perfluorooctane sulfonic acid co-treated with Cellulose] results in increased expression of L3HYPDH mRNA (PMID 36331819)
- [perfluorooctane sulfonic acid co-treated with Inulin] results in increased expression of L3HYPDH mRNA (PMID 36331819)
- [perfluorooctane sulfonic acid co-treated with Pectins] results in increased expression of L3HYPDH mRNA (PMID 36331819)
- [perfluorooctane sulfonic acid co-treated with Cellulose] results in decreased expression of L3MBTL3 mRNA (PMID 36331819)
- [perfluorooctane sulfonic acid co-treated with Cellulose] results in increased expression of LACC1 mRNA (PMID 36331819)
- [perfluorooctane sulfonic acid co-treated with Cellulose] results in decreased expression of LAG3 mRNA (PMID 36331819)
- [perfluorooctane sulfonic acid co-treated with Inulin] results in decreased expression of LAMA2 mRNA (PMID 36331819)
- [perfluorooctane sulfonic acid co-treated with Cellulose] results in decreased expression of LAMA3 mRNA (PMID 36331819)
- [perfluorooctane sulfonic acid co-treated with Pectins] results in decreased expression of LAMA3 mRNA (PMID 36331819)
- [perfluorooctane sulfonic acid co-treated with Pectins] results in decreased expression of LAMB2 mRNA (PMID 36331819)
- [perfluorooctane sulfonic acid co-treated with Cellulose] results in decreased expression of LAMB3 mRNA (PMID 36331819)
- [perfluorooctane sulfonic acid co-treated with Inulin] results in decreased expression of LAMB3 mRNA (PMID 36331819)
- [perfluorooctane sulfonic acid co-treated with Pectins] results in decreased expression of LAMB3 mRNA (PMID 36331819)
- [perfluorooctane sulfonic acid co-treated with Cellulose] results in increased expression of LAMC1 mRNA (PMID 36331819)
- [perfluorooctane sulfonic acid co-treated with Pectins] results in increased expression of LAMC1 mRNA (PMID 36331819)
- [perfluorooctane sulfonic acid co-treated with Inulin] results in decreased expression of LAMC3 mRNA (PMID 36331819)
- [perfluorooctane sulfonic acid co-treated with Cellulose] results in decreased expression of LAMP2 mRNA (PMID 36331819)
- PP242 inhibits the reaction [perfluorooctane sulfonic acid results in decreased expression of LAMP2 protein] (PMID 32861759)
- [perfluorooctane sulfonic acid co-treated with Cellulose] results in increased expression of LAMTOR1 mRNA (PMID 36331819)
- [perfluorooctane sulfonic acid co-treated with Pectins] results in increased expression of LAMTOR1 mRNA (PMID 36331819)
- [perfluorooctane sulfonic acid co-treated with Cellulose] results in increased expression of LAMTOR2 mRNA (PMID 36331819)
- [perfluorooctane sulfonic acid co-treated with Inulin] results in increased expression of LAMTOR2 mRNA (PMID 36331819)
- [perfluorooctane sulfonic acid co-treated with Cellulose] results in increased expression of LAPTM4B mRNA (PMID 36331819)
- [perfluorooctane sulfonic acid co-treated with Pectins] results in increased expression of LAPTM4B mRNA (PMID 36331819)
- [perfluorooctane sulfonic acid co-treated with Cellulose] results in increased expression of LARGE1 mRNA (PMID 36331819)
- [perfluorooctane sulfonic acid co-treated with Inulin] results in decreased expression of LARGE2 mRNA (PMID 36331819)
- [perfluorooctane sulfonic acid co-treated with Cellulose] results in decreased expression of LARP1 mRNA (PMID 36331819)
- [perfluorooctane sulfonic acid co-treated with Inulin] results in decreased expression of LARP1 mRNA (PMID 36331819)
- [perfluorooctane sulfonic acid co-treated with Pectins] results in decreased expression of LARP1 mRNA (PMID 36331819)
- [perfluorooctane sulfonic acid co-treated with Pectins] results in decreased expression of LARP7 mRNA (PMID 36331819)
- [perfluorooctane sulfonic acid co-treated with Inulin] results in increased expression of LARS2 mRNA (PMID 36331819)
- [perfluorooctane sulfonic acid co-treated with Pectins] results in increased expression of LARS2 mRNA (PMID 36331819)
- [perfluorooctane sulfonic acid co-treated with Cellulose] results in increased expression of LAS1L mRNA (PMID 36331819)
- [perfluorooctane sulfonic acid co-treated with Inulin] results in decreased expression of LASP1 mRNA (PMID 36331819)
- [perfluorooctanoic acid co-treated with perfluorooctane sulfonic acid co-treated with ammonium 2,3,3,3-tetrafluoro-2-(heptafluoropropoxy)-propanoate co-treated with perfluorobutanesulfonic acid] results in decreased phosphorylation of LATS1 protein (PMID 39141488)
- [perfluorooctanoic acid co-treated with perfluorooctane sulfonic acid co-treated with ammonium 2,3,3,3-tetrafluoro-2-(heptafluoropropoxy)-propanoate co-treated with perfluorobutanesulfonic acid] results in increased expression of LATS1 mRNA (PMID 39141488)
- [perfluorooctanoic acid co-treated with perfluorooctane sulfonic acid co-treated with ammonium 2,3,3,3-tetrafluoro-2-(heptafluoropropoxy)-propanoate co-treated with perfluorobutanesulfonic acid] results in increased expression of LATS1 protein (PMID 39141488)
- [perfluorooctanoic acid co-treated with perfluorooctane sulfonic acid co-treated with ammonium 2,3,3,3-tetrafluoro-2-(heptafluoropropoxy)-propanoate co-treated with perfluorobutanesulfonic acid] results in increased expression of LATS2 mRNA (PMID 39141488)
- [perfluorooctane sulfonic acid co-treated with Inulin] results in decreased expression of LBH mRNA (PMID 36331819)
- [perfluorooctane sulfonic acid co-treated with Cellulose] results in decreased expression of LBR mRNA (PMID 36331819)
- [perfluorooctane sulfonic acid co-treated with Cellulose] results in decreased expression of LCAT mRNA (PMID 36331819)
- [perfluorooctane sulfonic acid co-treated with Inulin] results in decreased expression of LCAT mRNA (PMID 36331819)
- [perfluorooctane sulfonic acid co-treated with Pectins] results in decreased expression of LCAT mRNA (PMID 36331819)
- [perfluorooctane sulfonic acid co-treated with Pectins] results in decreased expression of LCK mRNA (PMID 36331819)
- [Dietary Fats co-treated with perfluorooctane sulfonic acid] results in decreased expression of LCN2 mRNA (PMID 33483757)
- [perfluorooctane sulfonic acid co-treated with Pectins] results in increased expression of LCN2 mRNA (PMID 36331819)
- [perfluorooctane sulfonic acid co-treated with Cellulose] results in decreased expression of LCOR mRNA (PMID 36331819)
- [perfluorooctane sulfonic acid co-treated with Cellulose] results in decreased expression of LDAH mRNA (PMID 36331819)
- [perfluorooctane sulfonic acid co-treated with Cellulose] results in increased expression of LDB2 mRNA (PMID 36331819)
- [perfluorooctane sulfonic acid co-treated with Pectins] results in increased expression of LDB3 mRNA (PMID 36331819)
- [perfluorooctane sulfonic acid co-treated with Cellulose] results in decreased expression of LDHA mRNA (PMID 36331819)
- [perfluorooctane sulfonic acid co-treated with Inulin] results in decreased expression of LDHA mRNA (PMID 36331819)
- [perfluorooctane sulfonic acid co-treated with Pectins] results in decreased expression of LDHA mRNA (PMID 36331819)
- [perfluorooctane sulfonic acid co-treated with Cellulose] results in decreased expression of LDHA-PS2 mRNA (PMID 36331819)
- [perfluorooctane sulfonic acid co-treated with Cellulose] results in decreased expression of LDLR mRNA (PMID 36331819)
- [perfluorooctane sulfonic acid co-treated with Cellulose] results in increased expression of LDLRAD4 mRNA (PMID 36331819)
- [perfluorooctane sulfonic acid co-treated with Inulin] results in decreased expression of LENG8 mRNA (PMID 36331819)
- [perfluorooctane sulfonic acid co-treated with Cellulose] results in decreased expression of LENG9 mRNA (PMID 36331819)
- [perfluorooctane sulfonic acid co-treated with Inulin] results in decreased expression of LENG9 mRNA (PMID 36331819)
- [perfluorooctane sulfonic acid co-treated with Cellulose] results in decreased expression of LEPR mRNA (PMID 36331819)
- [perfluorooctane sulfonic acid co-treated with Pectins] results in decreased expression of LEPR mRNA (PMID 36331819)
- [perfluorooctane sulfonic acid co-treated with Cellulose] results in increased expression of LEPROT mRNA (PMID 36331819)
- [perfluorooctane sulfonic acid co-treated with Cellulose] results in decreased expression of LETM1 mRNA (PMID 36331819)
- [perfluorooctane sulfonic acid co-treated with Inulin] results in decreased expression of LETM1 mRNA (PMID 36331819)
- [perfluorooctane sulfonic acid co-treated with Pectins] results in decreased expression of LETM1 mRNA (PMID 36331819)
- [perfluorooctane sulfonic acid co-treated with Cellulose] results in increased expression of LGALS1 mRNA (PMID 36331819)
- [perfluorooctane sulfonic acid co-treated with Inulin] results in increased expression of LGALS1 mRNA (PMID 36331819)
- [perfluorooctane sulfonic acid co-treated with Pectins] results in increased expression of LGALS1 mRNA (PMID 36331819)
- [perfluorooctane sulfonic acid co-treated with Cellulose] results in increased expression of LGALS3 mRNA (PMID 36331819)
- [perfluorooctane sulfonic acid co-treated with Cellulose] results in decreased expression of LGALS8 mRNA (PMID 36331819)
- [perfluorooctane sulfonic acid co-treated with Inulin] results in decreased expression of LGALS8 mRNA (PMID 36331819)
- [perfluorooctane sulfonic acid co-treated with Pectins] results in decreased expression of LGALS8 mRNA (PMID 36331819)
- [perfluorooctane sulfonic acid co-treated with Cellulose] results in decreased expression of LGALS9 mRNA (PMID 36331819)
- [perfluorooctane sulfonic acid co-treated with Inulin] results in decreased expression of LGALS9 mRNA (PMID 36331819)
- [perfluorooctane sulfonic acid co-treated with Pectins] results in decreased expression of LGALS9 mRNA (PMID 36331819)
- [perfluorooctane sulfonic acid co-treated with Cellulose] results in decreased expression of LGALSL mRNA (PMID 36331819)
- [perfluorooctane sulfonic acid co-treated with Cellulose] results in increased expression of LGMN mRNA (PMID 36331819)
- [perfluorooctane sulfonic acid co-treated with Cellulose] results in decreased expression of LGR4 mRNA (PMID 36331819)
- [perfluorooctane sulfonic acid co-treated with Cellulose] results in decreased expression of LGR5 mRNA (PMID 36331819)
- [perfluorooctane sulfonic acid co-treated with Pectins] results in decreased expression of LGR5 mRNA (PMID 36331819)
- Estrogens inhibits the reaction [perfluorooctane sulfonic acid results in decreased expression of LHB protein] (PMID 26358002)
- [perfluorooctanoic acid co-treated with perfluorooctane sulfonic acid co-treated with ammonium 2,3,3,3-tetrafluoro-2-(heptafluoropropoxy)-propanoate co-treated with perfluorobutanesulfonic acid] results in decreased secretion of LHB protein (PMID 39141488)
- [perfluorooctanoic acid co-treated with perfluorooctane sulfonic acid co-treated with ammonium 2,3,3,3-tetrafluoro-2-(heptafluoropropoxy)-propanoate co-treated with perfluorobutanesulfonic acid] results in increased secretion of LHB protein (PMID 39141488)
- [perfluorooctane sulfonic acid co-treated with Cellulose] results in decreased expression of LHX6 mRNA (PMID 36331819)
- [perfluorooctane sulfonic acid co-treated with Inulin] results in decreased expression of LHX6 mRNA (PMID 36331819)
- [perfluorooctane sulfonic acid co-treated with Pectins] results in decreased expression of LHX6 mRNA (PMID 36331819)
- [perfluorooctane sulfonic acid co-treated with Cellulose] results in decreased expression of LIFR mRNA (PMID 36331819)
- [perfluorooctane sulfonic acid co-treated with Pectins] results in decreased expression of LIFR mRNA (PMID 36331819)
- [perfluorooctane sulfonic acid co-treated with Cellulose] results in increased expression of LIG1 mRNA (PMID 36331819)
- [perfluorooctane sulfonic acid co-treated with Pectins] results in increased expression of LIG1 mRNA (PMID 36331819)
- [perfluorooctane sulfonic acid co-treated with Pectins] results in decreased expression of LIG3 mRNA (PMID 36331819)
- [perfluorooctane sulfonic acid co-treated with Inulin] results in decreased expression of LIG4 mRNA (PMID 36331819)
- [perfluorooctane sulfonic acid co-treated with Cellulose] results in increased expression of LIMD2 mRNA (PMID 36331819)
- [perfluorooctane sulfonic acid co-treated with Inulin] results in increased expression of LIMD2 mRNA (PMID 36331819)
- [perfluorooctane sulfonic acid co-treated with Pectins] results in increased expression of LIMD2 mRNA (PMID 36331819)
- [perfluorooctane sulfonic acid co-treated with Cellulose] results in increased expression of LIMK1 mRNA (PMID 36331819)
- [perfluorooctane sulfonic acid co-treated with Inulin] results in increased expression of LIMK1 mRNA (PMID 36331819)
